THAP12 (protein-kinase, interferon-inducible double stranded RNA dependent inhibitor, repressor of (P58 repressor))
Signalling relations curated in SPIKE. Organism: Homo sapiens.

Interacts with: STK4 (IP) [PMID 16189514]; DNAJC3 (IP) [PMID 16189514]